Regulon: fur regulon
Species: Escherichia coli K-12 MG1655
Database: CoryneRegNet 7
Regulator gene: b0683, DNA-binding transcriptional dual regulator Fur

Activated targets (15):
- ftnA (b1905), ferritin iron storage protein: site GGTAATGCGTTTTATTCCC and GCGTTTTATTCCCATTCGT and TATTCCCATTCGTATTTTT and AATAGCGGTAATGCGTTTT and CATTCGTATTTTTAATAAT, experimental (RegulonDB)
Operon starting at b0721
  - sucA (b0726), subunit of E1(0) component of 2-oxoglutarate dehydrogenase: experimental (RegulonDB)
  - sdhC (b0721), succinate:quinone oxidoreductase, membrane protein SdhC: site GTTAATTGTAATGATTTTG, experimental (RegulonDB)
  - sucC (b0728), succinyl-CoA synthetase subunit beta: experimental (RegulonDB)
  - sucD (b0729), succinyl-CoA synthetase subunit alpha: experimental (RegulonDB)
  - sucB (b0727), 2-oxoglutarate dehydrogenase E2 subunit: experimental (RegulonDB)
  - sdhB (b0724), succinate:quinone oxidoreductase,: experimental (RegulonDB)
  - sdhD (b0722), succinate:quinone oxidoreductase, membrane protein SdhD: experimental (RegulonDB)
  - sdhA (b0723), succinate:quinone oxidoreductase, FAD binding protein: experimental (RegulonDB)
- zinT (b1973), metal-binding protein ZinT: experimental (RegulonDB)
- ompF (b0929), outer membrane porin F: experimental (RegulonDB)
Operon starting at b4123
  - fumB (b4122), fumarase B: experimental (RegulonDB)
- katG (b3942), catalase/hydroperoxidase HPI: experimental (RegulonDB)
- mntP (b1821), Mn(2(+)) exporter: site AAATGAAAATCGTTATCAAT, experimental (RegulonDB)
- katE (b1732), catalase HPII: experimental (RegulonDB)

Repressed targets (105):
Operon starting at b3324
  - gspC (b3324), cryptic type II secretion system protein GspC: site AATGTGAATTATTTCCATA, experimental (RegulonDB)
  - gspI (b3330), cryptic type II secretion system minor pseudopilin GspI: experimental (RegulonDB)
  - gspJ (b3331), cryptic type II secretion system minor pseudopilin GspJ: experimental (RegulonDB)
  - gspL (b3333), cryptic type II secretion system protein GspL: experimental (RegulonDB)
  - gspO (b3335), cryptic type II secretion system prepilin peptidase: experimental (RegulonDB)
  - gspE (b3326), cryptic type II secretion system ATPase GspE: experimental (RegulonDB)
  - gspG (b3328), cryptic type II secretion system major pseudopilin GspG: experimental (RegulonDB)
  - gspD (b3325), cryptic type II secretion system secretin GspDalpha: experimental (RegulonDB)
  - gspF (b3327), cryptic type II secretion system protein GspF: experimental (RegulonDB)
  - gspH (b3329), cryptic type II secretion system minor pseudopilin GspH: experimental (RegulonDB)
  - gspK (b3332), cryptic type II secretion system minor pseudopilin GspK: experimental (RegulonDB)
  - gspM (b3334), cryptic type II secretion system protein GspM: experimental (RegulonDB)
Operon starting at b4293
  - fecR (b4292), ferric citrate regulator FecR: experimental (RegulonDB)
  - fecI (b4293), RNA polymerase sigma factor FecI: site TATGAGAATGGTTATCATT and AATGGTTATCATTACAATT and GAGAATGGTTATCATTACA and GTTATCATTACAATTGGAA, experimental (RegulonDB)
- yjjZ (b4567), DUF1435 domain-containing protein YjjZ: site CTTGCAAATGATAAAAATT and ATTGGTTATCATTATCAAT, experimental (RegulonDB)
- metH (b4019), cobalamin-dependent methionine synthase: site CGTGGAAATCATTTTCATT, experimental (RegulonDB)
Operon starting at b4291
  - fecC (b4289), ferric citrate ABC transporter membrane subunit FecC: experimental (RegulonDB)
  - fecB (b4290), ferric citrate ABC transporter periplasmic binding protein: experimental (RegulonDB)
  - fecD (b4288), ferric citrate ABC transporter membrane subunit FecD: experimental (RegulonDB)
  - fecA (b4291), ferric citrate outer membrane transporter: site AATCGAAATAAGAATTATT and AATAAGAATTATTTTCCTT and CGAAATAAGAATTATTTTC, experimental (RegulonDB)
  - fecE (b4287), ferric citrate ABC transporter ATP binding subunit: experimental (RegulonDB)
- sodA (b3908), superoxide dismutase (Mn): site ATTGATAATCATTTTCAAT and GATAATCATTTTCAATATC and TACGGCATTGATAATCATT and AATCATTTTCAATATCATT, experimental (RegulonDB)
Operon starting at b3127
  - garR (b3125), tartronate semialdehyde reductase: experimental (RegulonDB)
  - garP (b3127), galactarate/D-glucarate transporter GarP: site AAAAATAATCAGTAATATT, experimental (RegulonDB)
  - garL (b3126), alpha-dehydro-beta-deoxy-D-glucarate aldolase: experimental (RegulonDB)
  - garK (b3124), glycerate 2-kinase 1: experimental (RegulonDB)
- cirA (b2155), Fe-catecholate outer membrane transporter CirA: site AACGATAATGCAAACGATA and AACAATTATCAATCCAAAT and AATGCAAACGATAACAATT and AACGATAACAATTATCAAT, experimental (RegulonDB)
Operon starting at b3006
  - exbB (b3006), Ton complex subunit ExbB: site AGTCGTTCTCATTACTATT and ATTGATAGTCGTTCTCATT, experimental (RegulonDB)
  - exbD (b3005), Ton complex subunit ExbD: site CACGAGGCCGATTGCCGTT, experimental (RegulonDB)
Operon starting at b1684
  - sufE (b1679), sulfur carrier protein SufE: experimental (RegulonDB)
  - sufC (b1682), Fe-S cluster scaffold complex subunit SufC: experimental (RegulonDB)
  - sufD (b1681), Fe-S cluster scaffold complex subunit SufD: experimental (RegulonDB)
  - sufA (b1684), iron-sulfur cluster insertion protein SufA: site GTTAGTGATAATGATTATC, experimental (RegulonDB)
  - sufS (b1680), L-cysteine desulfurase: experimental (RegulonDB)
  - sufB (b1683), Fe-S cluster scaffold complex subunit SufB: experimental (RegulonDB)
Operon starting at b1548
  - ydfN (b1547), putative prophage side tail fiber protein StfQ: experimental (RegulonDB)
  - tfaQ (b1546), putative tail fiber assembly protein TfaQ: experimental (RegulonDB)
  - nohA (b1548), putative prophage DNA-packaging protein NohA: site AGTGATAATGATTATCATC and TGATAATGATTATCATCTA, experimental (RegulonDB)
Operon starting at b1243
  - oppC (b1245), murein tripeptide ABC transporter/oligopeptide ABC transporter inner membrane subunit OppC: experimental (RegulonDB)
  - oppB (b1244), murein tripeptide ABC transporter/oligopeptide ABC transporter inner membrane subunit OppB: experimental (RegulonDB)
  - oppA (b1243), oligopeptide ABC transporter periplasmic binding protein: site AATGAGAATAATTAACAAT, experimental (RegulonDB)
  - oppD (b1246), murein tripeptide ABC transporter/oligopeptide ABC transporter ATP binding subunit OppD: experimental (RegulonDB)
  - oppF (b1247), murein tripeptide ABC transporter/oligopeptide ABC transporter ATP binding subunit OppF: experimental (RegulonDB)
Operon starting at b0593
  - entA (b0596), 2,3-dihydro-2,3-dihydroxybenzoate dehydrogenase: experimental (RegulonDB)
  - entC (b0593), isochorismate synthase EntC: site AATAATGCTTCTCATTTTC and ATAAATGATAATCATTATT and AATGATAATCATTATTAAA and AATCATTATTAAAGCCTTT and TATTAAAGCCTTTATCATT and AATATAAATGATAATCATT and GATGATATGGATACGTCAC, experimental (RegulonDB)
  - entB (b0595), enterobactin synthase component B: experimental (RegulonDB)
  - entH (b0597), proofreading thioesterase in enterobactin biosynthesis: experimental (RegulonDB)
  - entE (b0594), 2,3-dihydroxybenzoate-AMP ligase: experimental (RegulonDB)
Operon starting at b0590
  - fepG (b0589), ferric enterobactin ABC transporter membrane subunit FepG: experimental (RegulonDB)
  - fepC (b0588), ferric enterobactin ABC transporter ATP binding subunit: experimental (RegulonDB)
  - fepD (b0590), ferric enterobactin ABC transporter membrane subunit FebD: site AATGAAATTAATTATCGTT and AATAAGATCGATAACGATA and AATTAATTTCATTATCATG and ATCGATAACGATAATTAAT, experimental (RegulonDB)
Operon starting at b0584
  - fepA (b0584), ferric enterobactin outer membrane transporter: site AATATTATTGATAACTATT and ACTATTTGCATTTGCAATA and ATTGATAACTATTTGCATT and ATTGATAATATTATTGATA and GAAATATATTGATAATATT, experimental (RegulonDB)
  - entD (b0583), phosphopantetheinyl transferase EntD: experimental (RegulonDB)
Operon starting at b0432
  - cyoE (b0428), heme O synthase: experimental (RegulonDB)
  - cyoD (b0429), cytochrome bo3 subunit 4: experimental (RegulonDB)
  - cyoB (b0431), cytochrome bo3 subunit 1: experimental (RegulonDB)
  - cyoA (b0432), cytochrome bo3 subunit 2: site TAACAAATAATTATCATTA, experimental (RegulonDB)
  - cyoC (b0430), cytochrome bo3 subunit 3: experimental (RegulonDB)
Operon starting at b0585
  - fes (b0585), ferric enterobactin esterase: site AATAGTTATCAATAATATT and TATCAATAATATTATCAAT and AATATTATCAATATATTTC and TATTGCAAATGCAAATAGT and AATGCAAATAGTTATCAAT, experimental (RegulonDB)
  - entF (b0586), apo-serine activating enzyme: experimental (RegulonDB)
  - ybdZ (b4511), enterobactin biosynthesis protein YbdZ: experimental (RegulonDB)
  - fepE (b0587), polysaccharide co-polymerase family protein FepE: experimental (RegulonDB)
Operon starting at b2673
  - nrdI (b2674), dimanganese-tyrosyl radical cofactor maintenance flavodoxin NrdI: experimental (RegulonDB)
  - nrdH (b2673), glutaredoxin-like protein NrdH: site GTAATTTCGACCACTATTT, experimental (RegulonDB)
  - nrdE (b2675), ribonucleoside-diphosphate reductase 2 subunit alpha: experimental (RegulonDB)
  - nrdF (b2676), ribonucleoside-diphosphate reductase 2 subunit beta: experimental (RegulonDB)
- soxR (b4063), DNA-binding transcriptional dual regulator SoxR: experimental (RegulonDB)
- zwf (b1852), NADP(+)-dependent glucose-6-phosphate dehydrogenase: experimental (RegulonDB)
- ndh (b1109), NADH:quinone oxidoreductase II: experimental (RegulonDB)
- gpmA (b0755), 2,3-bisphosphoglycerate-dependent phosphoglycerate mutase: site TTTAATGATAATAATTCTC and AATGATAATAATTCTCATT, experimental (RegulonDB)
- pyrC (b1062), dihydroorotase: site GTAAATGGAATGACAATTTCGCCT, experimental (RegulonDB)
- fhuE (b1102), ferric coprogen/ferric rhodotorulic acid outer membrane transporter: site CGAATAATTTTGTTTGTAA and AATGAGAAATATACGCATT, experimental (RegulonDB)
Operon starting at b2106
  - rcnA (b2106), Ni(2(+))/Co(2(+)) exporter: site AATTAATACTAAGAATTATTA and TAATACTAAGAATTATTATCA and TAAGAATTATTATCATGACCG, experimental (RegulonDB)
  - rcnB (b2107), periplasmic protein involved in Ni/Co export: experimental (RegulonDB)
- mntH (b2392), Mn(2(+)):H(+) symporter: site AGAATGATTATCAAATTC, experimental (RegulonDB)
- hmp (b2552), nitric oxide dioxygenase: site ATTTGAGATACATCAATTA, experimental (RegulonDB)
- yhhY (b3441), N-acetyltransferase YhhY: site GCGAATGAGAATGATTATT, experimental (RegulonDB)
- fhuF (b4367), ferric-siderophore reductase FhuF: site AATTTTTATCATTTGCAAG and TATGATATTGGTTATCATT and ATTGATAATGATAACCAAT and AATGATAAAAATTATCATA, experimental (RegulonDB)
- aspC (b0928), aspartate aminotransferase: experimental (RegulonDB)
Operon starting at b3212
  - gltB (b3212), glutamate synthase subunit GltB: experimental (RegulonDB)
  - gltD (b3213), glutamate synthase subunit GltD: experimental (RegulonDB)
  - gltF (b3214), periplasmic protein GltF: experimental (RegulonDB)
- soxS (b4062), DNA-binding transcriptional dual regulator SoxS: experimental (RegulonDB)
Operon starting at b0150
  - fhuD (b0152), Fe(3(+)) hydroxamate ABC transporter periplasmic binding protein: experimental (RegulonDB)
  - fhuA (b0150), ferrichrome outer membrane transporter/phage receptor: site TATAATAATCATTCTCGTT, experimental (RegulonDB)
  - fhuC (b0151), Fe(3(+)) hydroxamate ABC transporter ATP binding subunit: experimental (RegulonDB)
  - fhuB (b0153), Fe(3(+)) hydroxamate ABC transporter membrane subunit: experimental (RegulonDB)
Operon starting at b1892
  - flhC (b1891), DNA-binding transcriptional dual regulator FlhC: experimental (RegulonDB)
  - flhD (b1892), DNA-binding transcriptional dual regulator FlhD: site GTAAAAAATAATTAGCATT, experimental (RegulonDB)
Operon starting at b3408
  - feoA (b3408), Fe(2(+)) transport protein A: site AGAAACCATTCTCATTATC, experimental (RegulonDB)
  - feoB (b3409), Fe(2(+)) transporter FeoB: experimental (RegulonDB)
  - feoC (b3410), Fe(2(+)) transport protein FeoC: experimental (RegulonDB)
- metJ (b3938), DNA-binding transcriptional repressor MetJ: site CGTGATAATGCATATAATT, experimental (RegulonDB)
Operon starting at b2742
  - rpoS (b2741), RNA polymerase sigma factor RpoS: experimental (RegulonDB)
Operon starting at b0168
  - glnD (b0167), protein-PII uridylyltransferase/uridylyl-removing enzyme: experimental (RegulonDB)
- gnd (b2029), 6-phosphogluconate dehydrogenase, decarboxylating: experimental (RegulonDB)
Operon starting at b1612
  - fumC (b1611), fumarase C: experimental (RegulonDB)
- fiu (b0805), Fe catecholate outer membrane transporter Fiu: site TTTGATAAGCATTATCACT and GTGAAAGTGATAATAATTT and ATAATAATTTTGATAAGCA and TAATAATTTTGATAAGCAT, experimental (RegulonDB)
- purR (b1658), DNA-binding transcriptional repressor PurR: site AATGATAAGTGTTTTTACC, experimental (RegulonDB)
- ygaC (b2671), DUF2002 domain-containing protein YgaC: site AAATAGTGGTCGAAATTAC, experimental (RegulonDB)
Operon starting at b0684
  - fur (b0683), DNA-binding transcriptional dual regulator Fur: site AATGCGTATCATTATAGAA and TGAGATAATGCGTATCATT, experimental (RegulonDB)
- fepB (b0592), ferric enterobactin ABC transporter periplasmic binding protein: site ATCAATAATGCTTCTCATT and AATGCTTCTCATTTTCATT and TCTCATTTTCATTGTAACC, experimental (RegulonDB)
- grcA (b2579), stress-induced alternate pyruvate formate-lyase subunit: experimental (RegulonDB)
- nac (b1988), DNA-binding transcriptional dual regulator Nac: experimental (RegulonDB)
- fnr (b1334), DNA-binding transcriptional dual regulator FNR: experimental (RegulonDB)

Targets with both effects (1):
- tonB (b1252), Ton complex subunit TonB: site TGAAATGATTATGACTTCA and TATGATTGCTATTTGCATT and ATTGCTATTTGCATTTAAA, experimental (RegulonDB); site ATTGAATATGATTGCTATT, experimental (RegulonDB)

Targets with no stated sign (5):
Operon starting at b0450
  - glnK (b0450), nitrogen regulatory protein PII-2: experimental (RegulonDB)
  - amtB (b0451), ammonium transporter: experimental (RegulonDB)
- gdhA (b1761), glutamate dehydrogenase: experimental (RegulonDB)
Operon starting at b0113
  - lpd (b0116), lipoamide dehydrogenase: experimental (RegulonDB)
- entS (b0591), enterobactin exporter EntS: site CATGATAATGAAATTAATT and AACGATAATTAATTTCATT and ATTAATTATCGTTATCGAT and TATCGTTATCGATCTTATT, experimental (RegulonDB)
